Pathway figure: Skeletal muscle metabolism in control and Acsl1M−/− mice
Paper: Compartmentalized Acyl-CoA Metabolism in Skeletal Muscle Regulates Systemic Glucose Homeostasis. Lei O. Li, et al. Diabetes. 2015 Jan;64(1):23-35. PMC4274800, F7
Automatic matches of the figure's words to Mus musculus gene names (unchecked): ac, Tag, pl, Cpt2

Caption: Skeletal muscle metabolism in control and Acsl1M−/− mice. Exercising control muscle. Initial fuels include glucose hydrolyzed from hepatic and muscle glycogen and intramuscular TAG. Activation of AMPK suppresses TAG synthesis and accelerates mitochondrial FA oxidation, and autophagy releases amino acids, which are exported to provide a substrate for hepatic gluconeogenesis (). As exercise continues, Acsl1 mRNA increases, and epinephrine increases the supply of adipocyte-derived long-chain (LC)-FA, which are activated by ACSL1 and converted to LC-acyl-carnitines (ACs) by CPT1 and, within the mitochondria, back to LC-CoA by CPT2. Mitochondrial oxidation produces shorter-chain acyl-CoAs and their AC counterparts. Some amino acids that arise from protein hydrolysis contribute to TCA cycle intermediates and to acetyl-CoA for energy production. Hepatic glucose, now derived via amino acid–fueled gluconeogenesis, continues to enter the glycolytic pathway, but the use of LC-FA spares muscle demand for glucose. In addition to ACs of different chain lengths that move out of the mitochondria into the cytosol, ACs derived from hepatic FA oxidation are released into the blood and equilibrate across the muscle plasma membrane. Exercising Acsl1M−/− muscle. When ACSL1 is absent, other ACSL isoforms (ACSL?) activate the large amount of entering LC-FA. Most, but perhaps not all, of the LC-CoA produced by these ACSL? lack ready access to CPT1 and cannot be converted to LC-AC and enter the mitochondria. (For simplicity, we have not shown a theoretical pathway by which some FAs might be activated by ACSL? and oxidized in the absence of ACSL1 [see ]; these pathways 1) might provide some LC-CoA at the mitochondrial surface with access to CPT1 or 2) might provide medium-chain (MC)-CoA in Acsl1M−/− muscle [Supplementary Fig. 4A], which can enter the mitochondria without CPT1.) The cell content of LC-CoAs increases because of their diminished entry into both oxidative and synthetic pathways. Failure to switch to the use of LC-FA for oxidation enhances glucose entry and oxidation and increases the use of muscle protein–derived amino acid that is converted to acetyl-CoA and TCA cycle intermediates. Fewer amino acids are released by muscle to supply the substrate for hepatic gluconeogenesis. As a consequence, systemic hypoglycemia ensues and the capacity for endurance exercise is impaired.
